A drug

Properties
  Formula: (C10H17NOS)2. 2HCl. H2O
  Exact mass: 488.1701
  Mol weight: 489.57

Efficacy
  Salivation accelaletor, Muscarinic acetylcholine receptor agonist

Diseases
  Sjögren's Syndrome

Targets
  CHRM3

Pathways of the targets
  Neuroactive ligand-receptor interaction (hsa04080)
  Cholinergic synapse (hsa04725)
  Salivary secretion (hsa04970)

Metabolism
  Enzyme: CYP2D6, CYP3A4

Interactions
  Drug interaction

Class
  Neuropsychiatric agent
  DG01490  Muscarinic cholinergic receptor agonist
  DG01719  Parasympathomimetic agent
  Metabolizing enzyme substrate
  DG01644  CYP2D6 substrate
  DG01633  CYP3A/CYP3A4 substrate
  DG02913  CYP3A4 substrate

Name of this drug: Cevimeline hydrochloride (USAN)
KEGG drug D00661
Also called: Cevimeline hydrochloride hydrate (JAN); Evoxac (TN); Saligren (TN)

Classification
  Anatomical Therapeutic Chemical (ATC) classification > N NERVOUS SYSTEM > N07 OTHER NERVOUS SYSTEM DRUGS > N07A PARASYMPATHOMIMETICS > N07AX Other parasympathomimetics > N07AX03 Cevimeline
  USP drug classification > Dental and Oral Agents > Cevimeline
  Therapeutic category of drugs in Japan > 2  Agents affecting individual organs > 23  Digestive organ agents > 239  Miscellaneous > 2399  Others
  Drug groups > Neuropsychiatric agent > DG01490  Muscarinic cholinergic receptor agonist > DG00993  Cevimeline
  Drug groups > Neuropsychiatric agent > DG01719  Parasympathomimetic agent > DG00993  Cevimeline
  Drug groups > Metabolizing enzyme substrate > DG01644  CYP2D6 substrate > DG00993  Cevimeline
  Drug groups > Metabolizing enzyme substrate > DG01633  CYP3A/CYP3A4 substrate > DG02913  CYP3A4 substrate > DG00993  Cevimeline
  Target-based classification of drugs > G Protein-coupled receptors > Rhodopsin family > Acetylcholine (muscarinic) > CHRM3
  New drug approvals in the USA [br08319.html] > New molecular entities and new therapeutic biological products
  New drug approvals in Japan [br08318.html] > Drugs with new active ingredients
  New drug approvals in the USA, Europe and Japan [br08328.html] > Approval dates by FDA, EMA and PMDA
  Drug metabolizing enzymes and transporters [br08309.html] > Drug metabolizing enzymes
  Pharmacogenomic biomarkers [br08341.html] > Polymorphisms and mutations affecting drug response

Comment
  Arecoline derivative
  Therapeutic category: 2399
  ATC code: N07AX03
  Chemical structure group: DG00993
  Product (DG00993): D00661<JP/US>

Cross-references
  CAS: 153504-70-2
  PubChem: 7847727
  LigandBox: D00661
  NIKKAJI: J1.915.230H
